EC 2.1.1.132: precorrin-6B C5,15-methyltransferase (decarboxylating) (BRENDA)
Reaction: 2 S-adenosyl-L-methionine + precorrin-6B = 2 S-adenosyl-L-homocysteine + precorrin-8X + CO2
Class: Transferases > Transferring one-carbon groups > Methyltransferases
Synonyms: Precorrin-6 methyltransferase, Precorrin-6Y methylase, methyltransferase, precorrin 6y, Gene cbiE precorrin 6y methylase, Gene cbiT precorrin methylase, Precorrhin-6y methyltransferase, Methyltransferase, precorrin 6y (Methanococcus jannaschii), GenBank U67594-derived protein GI 1500413, Protein (Salmonella typhimurium clone pJO gene cbiE reduced), GenBank L12005-derived protein, Methyltransferase precorrin 6y (Salmonella typhimurium strain LT2 gene cbiE), Genbank L12006-derived protein, Protein (Salmonella typhimurium clone pJO26 gene cbiT reduced), Methyltransferase, precorrin 6y (Salmonella typhimurium strain LT2 gene cbiT), precorrin-8w decarboxylase, CobL, precorrin-6y methyltransferase
BRENDA pathways: vitamin B12 metabolism
KEGG pathways: Porphyrin metabolism
MetaCyc pathways: cob(II)yrinate a,c-diamide biosynthesis II (late cobalt incorporation)

Protein:
- Pseudomonas denitrificans (nom. rej.), Salmonella enterica subsp. enterica serovar Typhimurium [Roth 1993, Roessner 1995, Crouzet 1990]
- gene MT0146 or cbiT, fused to gene cbiE, resulting in cobL; Methanothermobacter thermautotrophicus [Keller 2002]
- gene cobL; Pseudomonas denitrificans (nom. rej.) [Roessner 2002]
- harboring plasmid pXL253; Pseudomonas denitrificans (nom. rej.), Pseudomonas denitrificans (nom. rej.) SC510 Rif [Blanche 1992]
- i.e. Propionibacterium shermanii, gene cbiE; Propionibacterium freudenreichii [Roessner 2002]

Reaction and mechanism:
- 2 S-adenosyl-L-methionine + precorrin-6B = 2 S-adenosyl-L-homocysteine + precorrin-8X + CO2 (CbiT: substrate and cofactor binding, active site structure, mechanism); Methanothermobacter thermautotrophicus [Keller 2002]

Natural substrates and products:
- evolutionary origin of the cbiT; Methanothermobacter thermautotrophicus [Keller 2002]
- the organism performs the aerobic cobalamin biosynthesis variant; Pseudomonas denitrificans (nom. rej.) [Roessner 2002]
- the organism performs the anaerobic cobalamin biosynthesis variant, the gene cbiE of Propionibacterium freudenreichii is organized in a single ORF with genes cbiH and cbiG, overview; Propionibacterium freudenreichii [Roessner 2002]
- Adenosyl-L-methionine + precorrin-6Y -> ? (enzyme of the cobalamin biosynthetic pathway); Salmonella enterica subsp. enterica serovar Typhimurium, Pseudomonas denitrificans (nom. rej.) [Roth 1993, Crouzet 1990]
- Adenosyl-L-methionine + precorrin-6Y -> ? (enzyme of the vitamin B12 biosynthetic pathway); Pseudomonas denitrificans (nom. rej.) [Roessner 1995]
- S-adenosyl-L-methionine + cobalt-precorrin-6Y + 6 H+ -> S-adenosyl-L-homocysteine + cobalt-precorrin-8X + 2 H2O (methylation and decarboxylation are catalyzed by 2 different enzymes in Propionibacterium freudenreichii, encoded by gene cbiE, organized in a orf/single gene with cbiG and cbiH, which is responsible for the methylations at C5 and C15, and by gene cbiT, which is responsible for the decarboxylation, steps of the anaerobic cobalamin biosynthesis, pathway overview); Propionibacterium freudenreichii [Roessner 2002]
- S-adenosyl-L-methionine + cobalt-precorrin-6Y + 6 H+ -> S-adenosyl-L-homocysteine + cobalt-precorrin-8X + 2 H2O (steps of the aerobic cobalamin biosynthesis, pathway overview); Pseudomonas denitrificans (nom. rej.) [Roessner 2002]
- S-adenosyl-L-methionine + cobalt-precorrin-6Y + 6 H+ -> S-adenosyl-L-homocysteine + cobalt-precorrin-8X + 2 H2O (steps of the cobalamin, i.e. vitamin B12, biosynthesis, pathway overview); Methanothermobacter thermautotrophicus [Keller 2002]

Substrates and products:
- S-adenosyl-L-methionine binding structure and mechanism of CbiT; Methanothermobacter thermautotrophicus [Keller 2002]
- Adenosyl-L-methionine + precorrin-6Y -> Adenosyl-L-homocysteine + precorrin-8X + CO2; Pseudomonas denitrificans (nom. rej.), Pseudomonas denitrificans (nom. rej.) SC510 Rif [Blanche 1992]
- S-adenosyl-L-methionine + cobalt-precorrin-6Y + 6 H+ -> S-adenosyl-L-homocysteine + cobalt-precorrin-8X + 2 H2O (methylation and decarboxylation are catalyzed by 2 different enzyme encoded by gene cbiE, which is responsible for the 2 methylations at C5 and C15, and by gene cbiT, which is responsible for the decarboxylation, the genes are fused together, overview); Methanothermobacter thermautotrophicus [Keller 2002]
- S-adenosyl-L-methionine + cobalt-precorrin-6Y + 6 H+ -> S-adenosyl-L-homocysteine + cobalt-precorrin-8X + 2 H2O (methylation and decarboxylation are catalyzed by 2 different enzymes in Propionibacterium freudenreichii, encoded by gene cbiE, organized in a orf/single gene with cbiG and cbiH, which is responsible for the methylations at C5 and C15, and by gene cbiT, which is responsible for the decarboxylation, overview); Propionibacterium freudenreichii [Roessner 2002]
- S-adenosyl-L-methionine + cobalt-precorrin-6Y + 6 H+ -> S-adenosyl-L-homocysteine + cobalt-precorrin-8X + 2 H2O (methylation at C5 and C15, and decarboxylation); Pseudomonas denitrificans (nom. rej.) [Roessner 2002]

KM:
- 0.0022 mM for Precorrin-6Y; Pseudomonas denitrificans (nom. rej.) [Blanche 1992]

Specific activity:
- 0.0057 µmol/min/mg; Pseudomonas denitrificans (nom. rej.) [Blanche 1992]

Subunits:
- CbiT has a Rossmann-like methyltransferase fold, possessing a tetramerization domain, structure overview; Methanothermobacter thermautotrophicus [Keller 2002]
- x * 42900, calculation from nucleotide sequence; Pseudomonas denitrificans (nom. rej.) [Blanche 1992]
- x * 43000, SDS-PAGE; Pseudomonas denitrificans (nom. rej.) [Blanche 1992]
- dimer (2 * 42952, calculation from nucleotide sequence); Pseudomonas denitrificans (nom. rej.) [Roessner 1995]
- tetramer (4 * 21000, static light scattering and SDS-PAGE); Methanothermobacter thermautotrophicus [Keller 2002]

Molecular weight:
- 21000 Da (4 * 21000, static light scattering and SDS-PAGE); Methanothermobacter thermautotrophicus [Keller 2002]
- 320000 Da (HPLC gel filtration); Pseudomonas denitrificans (nom. rej.) [Blanche 1992]
- 42900 Da (x * 42900, calculation from nucleotide sequence); Pseudomonas denitrificans (nom. rej.) [Blanche 1992]
- 42952 Da (2 * 42952, calculation from nucleotide sequence); Pseudomonas denitrificans (nom. rej.) [Roessner 1995]
- 43000 Da (x * 43000, SDS-PAGE); Pseudomonas denitrificans (nom. rej.) [Blanche 1992]
- 81000 Da (static light scattering); Methanothermobacter thermautotrophicus [Keller 2002]

Crystal structure:
- purified recombinant apo-enzyme CbiT or in complex with S-adenosyl-L-methionine, hanging drop vapour diffusion method, 25°C, for the apo-enzyme: 5-10 mg/ml protein in 10% w/v PEG 8000, 100 mM MgCl2, and 5 mM Tric-HCl, pH 7.5, 0.002 ml equilibrated against 1 ml of well solution containing 16-22% PEG 8000, 0.2 M MgCl2, 10 mM Tris-HCl, pH 7.5, crystals appear after 1 day, for the binary complex: 1-2 mg/ml protein in 0.5 mM S-adenosyl-L-methionine, 0.1-0.2% PEG 8000, 50 mM MgCl2, 2.5 mM Tris-HCl, pH 7.5, 0.004 ml equilibrated against 1 ml of well solution containing 0.2-0.4% PEG 8000, 0.2 M MgCl2, and 5 mM Tris-HCl, pH 7.5, cryoprotection by soaking in 25% PEG 8000, 0.2 M MgCl2, and glycerol up to 25% w/v, freezing in liquid propane, X-ray diffraction structure determination and analysis at 1.9 A resolution, modeling; Methanothermobacter thermautotrophicus [Keller 2002]

Cloning:
- gene MT0146 or cbiT, fused to gene cbiE, resulting in cobL, DNA and amino acid sequence determination and analysis, promotor analysis, expression in Escherichia coli strain B834; Methanothermobacter thermautotrophicus [Keller 2002]
- genes cbiEGH and cbiT, the gene cbiE of Propionibacterium freudenreichii is organized in a single ORF with genes cbiH and cbiG, DNA and amino acid sequence determination and analysis, genetic organization, co-overexpression of enzymes and reconstruction of the anaerobic cobalamin biosynthetic pathway in Escherichia coli in a construct comprising several genes, overview; Propionibacterium freudenreichii [Roessner 2002]
- overexpression in Escherichia coli; Pseudomonas denitrificans (nom. rej.) [Roessner 1995]

Purification:
- recombinant enzyme CbiT from Escherichia coli strain B834; Methanothermobacter thermautotrophicus [Keller 2002]

Names used:
- CobL; Methanothermobacter thermautotrophicus [Keller 2002]
- precorrin-6y methyltransferase; Methanothermobacter thermautotrophicus [Keller 2002]
- precorrin-8w decarboxylase; Methanothermobacter thermautotrophicus [Keller 2002]

References:
[Roth 1993] Roth, J.R.; Lawrence, J.G.; Rubenfield, M.; Kieffer-Higgins, S.; Church, G.M. Characterization of the cobalamin (vitamin B12) biosynthetic genes of Salmonella typhimurium (1993), J. Bacteriol., 175, 3303-3316.
[Roessner 1995] Roessner, C.A.; Spencer, J.B.; Ozaki, S.; Min, C.; Atshaves, B.P.; Nayar, P.; Anousis, N.; Stolowich, N.J.; Holderman, M.T.; Scott, A.I. Overexpression in Escherichia coli of 12 vitamin B12 biosynthetic enzymes (1995), Protein Expr. Purif., 6, 155-163.
[Crouzet 1990] Crouzet, J.; Cameron, B.; Cauchois, L.; Rigault, S.; Rouyez, M.C.; Blanche, F.; Thibaut, D.; Debussche, L. Genetic and sequence analysis of an 8.7-kilobase Pseudomonas denitrificans fragment carrying eight genes involved in transformation of precorrin-2 to cobyrinic acid (1990), J. Bacteriol., 172, 5980-5990.
[Blanche 1992] Blanche, F.; Famechon, A.; Thibaut, D.; Debussche, L.; Cameron, B.; Crouzet, J. Biosynthesis of vitamin B12 in Pseudomonas denitrificans: the biosynthetic sequence from precorrin-6y to precorrin-8x is catalyzed by the cobL gene product (1992), J. Bacteriol., 174, 1050-1052.
[Roessner 2002] Roessner, C.A.; Huang, K.X.; Warren, M.J.; Raux, E.; Scott, A.I. Isolation and characterization of 14 additional genes specifying the anaerobic biosynthesis of cobalamin (vitamin B12) in Propionibacterium freudenreichii (P. Shermanii) (2002), Microbiology, 148, 1845-1853.
[Keller 2002] Keller, J.P.; Smith, P.M.; Benach, J.; Christendat, D.; de Titta, G.T.; Hunt, J.F. The crystal structure of MT0146/CbiT suggests that the putative precorrin-8w decarboxylase is a methyltransferase (2002), Structure, 10, 1475-1487.